Reaction: O-phospho-L-homoserine (MNXM1334) + L-selenocysteine (MNXM732923) = Selenocystathionine (MNXM681357) + phosphate (MNXM9)
Not balanced or not checked.
Compounds:
- O-phospho-L-homoserine (MNXM1334; chebi:57590), C4H8NO6P, charge -2, SMILES [NH3+][C@@H](CCOP(=O)([O-])[O-])C(=O)[O-]
- L-selenocysteine (MNXM732923; chebi:57843), C3H7NO2Se, charge 0, SMILES [NH3+][C@@H](C[SeH])C(=O)[O-]
- Selenocystathionine (MNXM681357; seedM:cpd29949)
- phosphate (MNXM9; chebi:43474), HO4P, charge -2, SMILES [H]OP(=O)([O-])[O-]

The same reaction in each source database:
- ModelSEED: H+ + O-Phospho-L-homoserine + Selenocysteine = Phosphate + Selenocystathionine

Names: O-Phosphorylhomoserine succinate-lyase (adding cysteine), cytosol; O-Phosphorylhomoserine succinate-lyase (adding cysteine); R_PHOMSELCYSL; O-Phosphorylhomoserine succinate-lyase (adding cysteine), chloroplast; R_PHOMSELCYSLh

Source identifiers: ModelSEED rxn35481, ModelSEED rxn35482
MetaNetX MNXR180951
